2-chloroethanol + 2 Fe(III)-[cytochrome c] = chloroacetaldehyde + 2 Fe(II)-[cytochrome c] + 2 H(+)
Rhea reaction RHEA:55944

Left side:
- 2-chloroethanol: CHEBI:28200; formula C2H5ClO, charge 0; SMILES OCCCl
- 2 x Fe(III)-[cytochrome c]: GENERIC:14399; reactive part Fe(3+) (CHEBI:29034)
Right side:
- chloroacetaldehyde: CHEBI:27871; formula C2H3ClO, charge 0; SMILES O=CCCl
- 2 x Fe(II)-[cytochrome c]: GENERIC:10350; reactive part Fe(2+) (CHEBI:29033)
- 2 x H(+) [hydron]: CHEBI:15378; formula H, charge 1; SMILES [H+]
Reaction SMILES (left to right): OCCCl.[Fe+3].[Fe+3]>>[H]C(=O)CCl.[Fe+2].[Fe+2].[H+].[H+]
Status: approved, chemically balanced.
Gene Ontology function: GO:0052934 alcohol dehydrogenase (cytochrome c) activity
Cross-references: MetaCyc MOXXANAU-RXN; KEGG R05285
Specific form of: a primary alcohol + 2 Fe(III)-[cytochrome c] = an aldehyde + 2 Fe(II)-[cytochrome c] + 2 H(+) (RHEA:51020)

Literature: PMID:16758275
